LSM8: pathway-derived functional interactions
Reactome functional interaction network. Organism: Homo sapiens.

- LSM8 acts on [catalysis, shared input] ACIN1, BUD13, MFAP1, PNN, PQBP1, PRPF38A, RBMX2, RNPS1, SAP18, SNIP1, UBL5, WBP11, WBP4, ZMAT2.
- LSM8 is functionally linked, without direction, to [same complex, shared input] ALYREF, CDC40, CHERP, DDX39B, DDX42, DDX46, DDX5, DHX15, DHX9, FUS, GTF2F1, GTF2F2, HNRNPA1, HNRNPA2B1, HNRNPA3, HNRNPC, HNRNPD, HNRNPF, HNRNPH1, HNRNPH2, HNRNPK, HNRNPL, HNRNPM, HNRNPR, HNRNPU, IK, MTREX, NCBP1, NCBP2, PCBP1, PCBP2, PHF5A, POLR2A, POLR2B, POLR2C, POLR2D, POLR2E, POLR2F, POLR2G, POLR2H, POLR2I, POLR2J, POLR2K, POLR2L, PRP4K, PRPF40A, PTBP1, PUF60, RBM10, RBM17, RBM25, RBM39, RBM5, RBMX, SF3A1, SF3A2, SF3A3, SF3B1, SF3B2, SF3B3, SF3B4, SF3B5, SF3B6, SMNDC1, SMU1, SNRNP70, SNRPA, SNRPA1, SNRPB, SNRPB2, SNRPC, SNRPD1, SNRPD2, SNRPD3, SNRPE, SNRPF, SNRPG, SNRPN, SRRM1, SRRM2, SRRT, SRSF1, SRSF10, SRSF11, SRSF12, SRSF2, SRSF3, SRSF4, SRSF5, SRSF6, SRSF7, SRSF8, SRSF9, TCERG1, TRA2B, U2AF1, U2AF1L4, U2AF2, U2SURP, YBX1.
- LSM8 is functionally linked, without direction, to [same complex] DDX23, EFTUD2, LSM2, LSM3, LSM4, LSM5, LSM6, LSM7, PPIH, PRPF3, PRPF31, PRPF4, PRPF6, PRPF8, RBM42, SART1, SNRNP200, SNRNP27, SNRNP40, SNU13, TXNL4A, USP39.
- LSM8 is functionally linked, without direction, to [shared input] CCAR1, DNAJC8, HTATSF1, PPP1R8, SUGP1.